Pathway: UDP-N-acetyl-alpha-D-glucosamine biosynthesis
Organism: Bifidobacterium longum (strain NCC 2705)

Class: Nucleotide-sugar biosynthesis

Sub-pathway: N-acetyl-alpha-D-glucosamine 1-phosphate from alpha-D-glucosamine 6-phosphate (route II)
Step 2 of 2: Bifunctional protein GlmU, gene glmU (BL0964), UniProt Q8G5P1, EC 2.7.7.23, 2.3.1.157
  alpha-D-glucosamine 1-phosphate + acetyl-CoA = N-acetyl-alpha-D-glucosamine 1-phosphate + CoA + H(+) [RHEA:13725]
  N-acetyl-alpha-D-glucosamine 1-phosphate + UTP + H(+) = UDP-N-acetyl-alpha-D-glucosamine + diphosphate [RHEA:13509]
  Cofactors: Mg(2+)
  Location: Cytoplasm
  Function: Catalyzes the last two sequential reactions in the de novo biosynthetic pathway for UDP-N-acetylglucosamine (UDP-GlcNAc). The C-terminal domain catalyzes the transfer of acetyl group from acetyl coenzyme A to glucosamine-1-phosphate (GlcN-1-P) to produce N-acetylglucosamine-1-phosphate (GlcNAc-1-P), which is converted into UDP-GlcNAc by the transfer of uridine 5-monophosphate (from uridine 5-triphosphate), a reaction catalyzed by the N-terminal domain.
  Evidence for the pathway: by sequence model

Sub-pathway: UDP-N-acetyl-alpha-D-glucosamine from N-acetyl-alpha-D-glucosamine 1-phosphate
Step 1 of 1: Bifunctional protein GlmU, gene glmU (BL0964), UniProt Q8G5P1, EC 2.7.7.23, 2.3.1.157
  alpha-D-glucosamine 1-phosphate + acetyl-CoA = N-acetyl-alpha-D-glucosamine 1-phosphate + CoA + H(+) [RHEA:13725]
  N-acetyl-alpha-D-glucosamine 1-phosphate + UTP + H(+) = UDP-N-acetyl-alpha-D-glucosamine + diphosphate [RHEA:13509]
  Cofactors: Mg(2+)
  Location: Cytoplasm
  Function: Catalyzes the last two sequential reactions in the de novo biosynthetic pathway for UDP-N-acetylglucosamine (UDP-GlcNAc). The C-terminal domain catalyzes the transfer of acetyl group from acetyl coenzyme A to glucosamine-1-phosphate (GlcN-1-P) to produce N-acetylglucosamine-1-phosphate (GlcNAc-1-P), which is converted into UDP-GlcNAc by the transfer of uridine 5-monophosphate (from uridine 5-triphosphate), a reaction catalyzed by the N-terminal domain.
  Evidence for the pathway: by sequence model
